Relations of Homo sapiens STX11 in PANTHER, through Pathway Commons
Pathway Commons derived these pairs by rule from the database's reactions. Any PMIDs belong to those reactions, and may not test the pair.

STX11 catalyses a step that precedes the step catalysed by ACHE; BCHE.